Organism: Homo sapiens
Source: MitoCarta3.0 (Rath et al. 2021, PMID:33174596)

Members (1):
- SLC25A19 (solute carrier family 25 member 19): (inner membrane)

Mitochondrial pathway: Vitamin B1 metabolism
Parent terms: is a Vitamin metabolism
